Organism: Homo sapiens
Source: CORUM
Cell line: HEK293 cells
Purification: anti tag coimmunoprecipitation
Reference: PMID 10983978

Subunits (4):
- SRSF6 (serine and arginine rich splicing factor 6): Serine/arginine-rich splicing factor 6
- SRSF4 (serine and arginine rich splicing factor 4): Serine/arginine-rich splicing factor 4
- SRSF5 (serine and arginine rich splicing factor 5): Serine/arginine-rich splicing factor 5
- PPARGC1A (PPARG coactivator 1 alpha): Peroxisome proliferator-activated receptor gamma coactivator 1-alpha

Complex: PPARGC1A-SRSF4-SRSF5-SRSF6 complex
PGC-1 is part of both the preinitiation and elongation Pol II complexes, and association with the elongation form of Pol II depends on the C-terminal domain of PGC-1.
Synonyms: PGC-1-SRp40-SRp55-SRp75 complex
Functions: mRNA splicing, via spliceosome; nucleic acid binding; nucleus; regulation of DNA-templated transcription; mRNA processing; regulation of RNA biosynthetic process
